JADE3 (Homo sapiens): relations recorded in Comparative Toxicogenomics Database
Pathway Commons computed the links between genes from records about chemicals. Many just mean that two genes share a chemical or a treatment in the cited papers.

JADE3 has its state changed by AQP7 [PMID 11972053, 32406909]; AQP9 [PMID 11972053, 19341753, 32406909]; AS3MT [PMID 28537708, 32406909]; CTSL [PMID 23968587, 32406909]; GSTO1 [PMID 16930657, 32406909]; PNP [PMID 12928150, 19248796, 32406909]; SLCO1B1 [PMID 16479312, 32406909].
JADE3 is affected by CH-223191 [PMID 28655636]; FR900359 [PMID 37730182]; aflatoxin B1 [PMID 27153756]; all-trans-retinoic acid [PMID 33167477]; aristolochic acid A [PMID 33212167]; arsenite(3-) [PMID 32406909]; benzo[a]pyrene [PMID 27901495]; bisphenol A [PMID 28505145, 29275510, 31601247, 32145629]; caffeine [PMID 35688186]; coumarin [PMID 35688186]; cyclosporin A [PMID 20106945]; hydrogen peroxide [PMID 18951874]; lead(0) [PMID 28903495]; paracetamol [PMID 22230336]; silicon dioxide [PMID 23806026]; sodium arsenite [PMID 28589171]; sunitinib [PMID 31533062]; valproic acid [PMID 15901671, 25979313, 27188386, 28001369, 29154799].
JADE3 is in a complex with G3BP1.